Text mining of the figure suggests these Homo sapiens genes: TLR4, MYD88, CGAS, NLRP3, NLRP4, HMGB1, GSDMD

Caption: The mechanism of pyroptosis affecting alveolar macrophages in ALI. In AMs, LPS promotes the activation of caspase-1 by regulating MD2, ASC, and NLRP3, leading to pyroptosis. P38/MAPK and TLR4-Myd88 signaling pathway participate in stimulating the development of pyroptosis via NLRP3. NLRP3, an important regulatory target, can be activated by mtDNA or cleared via autophagy pathway. HMGB1 plays a key role in this process. Stimulation of HMGB1 secretion is dependent on NLRP4/NLRP1b rather than ASC. IL-1RI regulated by TLR4 sensitizes AMs to IL-1β and facilitates to the formation of ASC pyroptosome causing the exaggeration of AMs pyroptosis. GSDMD-N fragment, derived from caspase -1’s cleavage of GSDMD, is transported to the cell membrane and initiates pyroptosis in AMs.
Paper: Inflammatory Caspases Drive Pyroptosis in Acute Lung Injury. Bohao Liu, et al. Front Pharmacol. 2021;12:631256. PMC7892432, FIGURE 1
Pathway figure: Mechanism of pyroptosis affecting alveolar macrophages in ALI
